Organism: Homo sapiens
Modification: cleavage

Substrates and sites (the sources may list a subunit or partner of the modifying enzyme):
C2: Ser20 [SIGNOR; PMID 31331124]; Arg243 [SIGNOR; PMID 31331124]
C4A: Arg679 [SIGNOR; PMID 9087411]; Arg756 [SIGNOR; PMID 9087411]; Gly1446 [SIGNOR; PMID 9087411]
C4B+2: Arg679 [SIGNOR; PMID 9087411]; Arg756 [SIGNOR; PMID 9087411]; Gly1446 [SIGNOR; PMID 9087411]

Enzyme: C1S
Protein name: Complement C1s subcomponent